Organism: Bos taurus
Type: enzyme
General function: Involved in diacylglycerol binding
Specific function: Couples tyrosine kinase signals with the activation of the Rho/Rac GTPases, thus leading to cell differentiation and/or proliferation.

Associated metabolites:
L-Tyrosine

Pathways:
BCR Signaling Pathway (SMP0120940); Fc Epsilon Receptor I Signaling in Mast Cells (SMP0108186); Phospholipase C Signaling Pathway (SMP0100480); Phospholipase C Signaling Pathway (SMP0108209); Rac 1 cell motility signaling pathway (SMP0100484); Rac 1 Cell Motility Signaling Pathway (SMP0120885); Ras Signaling Pathway (SMP0108210); T Cell Receptor Signaling Pathway (SMP0120935)

Protein: Proto-oncogene vav (gene VAV1, UniProt Q08DN7, BMDBP02600)